PHB1 (prohibitin)
Signalling relations curated in SPIKE. Organism: Homo sapiens.

- Upstream: MIR27A inhibits (-) PHB1 [Liu 2009, PMID 18789835]
- Interacts with: MAP3K10 (IP) [PMID 16713569]; HDAC1 (IP) [PMID 16713569]; RAF1 (IP) [PMID 16189514]; RB1 (IP) [PMID 16189514]; RBL1 (IP) [PMID 16189514]; RELA (Y2H) [PMID 14743216, 17145710]; XPO1 (Y2H) [PMID 17145710]; NCOR1 (IP) [PMID 16713569]; DHRS2 (Y2H) [PMID 17145710]; TP53 (IP) [PMID 16713569]; ANXA2 (IP) [PMID 16189514]; ACTB (Y2H) [PMID 17145710]